Virtual Cell model, repository virtualcell/vcdb: AKARmyocyte_no_cAMP_buffering

Saucerman et. al, Systems Analysis of PKA mediated phosphorylation gradients, submitted 2006

This model contains simulations for single-compartment simulations (all except those in Figure 3, which is available as AKARmyocyte_bidomain).

Compartments: ec; cell; membrane

Species
- Gsbg_cell [cell]: initial 0
- L_cell [cell]: initial 0
- Gsa_gdp_cell [cell]: initial 0
- Gsa_gtp_cell [cell]: initial 0
- b1AR_S464_cell [cell]: initial 0
- PDEcAMP_cell [cell]: initial 0
- PDE_cell [cell]: initial 0.014
- ATP_cell [cell]: initial 5000
- b1AR_cell [cell]: initial 0.0132
- Gs_cell [cell]: initial 3.83
- A2RC_cell [cell]: initial 0
- A2R_cell [cell]: initial 0
- PKAC_cell [cell]: initial 0
- ARC_cell [cell]: initial 0
- PKAC_AKAR_cell [cell]: initial 0
- Propranolol_cell [cell]: initial 0
- b1ARinhib_cell [cell]: initial 0
- light_spot_cell [cell]: initial 0
- AC_cell [cell]: initial 0.0497
- PKI_cell [cell]: initial 0.18
- PKAC_PKI_cell [cell]: initial 0
- RC_cell [cell]: initial 1.18
- b1AR_Gs_cell [cell]: initial 0
- cAMP_cell [cell]: initial 0
- GsAC_cell [cell]: initial 0
- IBMX_cell [cell]: initial 0
- PDE_IBMX_cell [cell]: initial 0
- Fsk_cell [cell]: initial 0
- FskAC_cell [cell]: initial 0
- b1AR_p_cell [cell]: initial 0
- L_b1AR_cell [cell]: initial 0
- AKAR_cell [cell]: initial 10
- AKARp_cell [cell]: initial 0
- PP_cell [cell]: initial 0.67
- PP_AKARp_cell [cell]: initial 0
- DMNB_cAMP_cell [cell]: initial 3.01
- L_b1AR_Gs_cell [cell]: initial 0

Reactions
1. cAMP_synthesis_GsAC: ATP_cell [cell] <=> cAMP_cell [cell]
   modifier: GsAC_cell [cell]
   rate = ((Vmax * ATP_cell) / (Km + ATP_cell))
   with Km = 315 uM, Vmax = (k_ac_gsa * GsAC_cell) uM.s-1, k_ac_gsa = 2.5 s-1
   in cell
2. bind_b1AR_propranolol: Propranolol_cell [cell] + b1AR_cell [cell] <=> b1ARinhib_cell [cell]
   rate = (((Kf * Propranolol_cell) * b1AR_cell) - (Kr * b1ARinhib_cell))
   with Kf = 1000 s-1.uM-1, Kr = 8 s-1
   in cell
3. add_propranolol: (nothing) => Propranolol_cell [cell]
   rate = ((t > t_propadd) * (Propranolol_pipette - Propranolol_cell) / tauPropranolol)
   with t_propadd = 2420 s, Propranolol_pipette = 0 uM, tauPropranolol = 1 s
   in cell
4. cAMP_photolysis: DMNB_cAMP_cell [cell] <=> cAMP_cell [cell]
   modifier: light_spot_cell [cell]
   rate = (kphot * light * DMNB_cAMP_cell)
   with kphot = 0.1 uM-1.s-1, light = (((t > ton_global_light) * (t < toff_global_light)) + ((t > ton_local_light) * (t < toff_local_light) * light_spot_cell)) uM, toff_local_light = 0 s, ton_local_light = 0 s, toff_global_light = 0 s, ton_global_light = 0 s
   in cell
5. LRG_activation: L_b1AR_Gs_cell [cell] <=> Gsa_gtp_cell [cell] + Gsbg_cell [cell] + L_b1AR_cell [cell]
   rate = (k_gact * L_b1AR_Gs_cell)
   with k_gact = 16 s-1
   in cell
6. bind_Lb1AR_Gs: Gs_cell [cell] + L_b1AR_cell [cell] <=> L_b1AR_Gs_cell [cell]
   rate = (((Kf * Gs_cell) * L_b1AR_cell) - (Kr * L_b1AR_Gs_cell))
   with Kf = 1000 s-1.uM-1, Kr = 62 s-1
   in cell
7. desens_bark: L_b1AR_cell [cell] <=> b1AR_S464_cell [cell]
   modifier: L_b1AR_Gs_cell [cell] (raises the rate)
   rate = (k_barkp * (L_b1AR_cell + L_b1AR_Gs_cell))
   with k_barkp = 0.0011 s-1
   in cell
8. bind_cAMP_ARC: ARC_cell [cell] <=> A2RC_cell [cell]
   modifier: cAMP_cell [cell] (raises the rate)
   rate = ((Kf * ARC_cell * cAMP_cell) - (Kr * A2RC_cell))
   with Kr = 1640 s-1, Kf = 1000 uM-1.s-1
   in cell
9. bind_b1AR_Gs: b1AR_cell [cell] + Gs_cell [cell] <=> b1AR_Gs_cell [cell]
   rate = (((Kf * b1AR_cell) * Gs_cell) - (Kr * b1AR_Gs_cell))
   with Kf = 1000 s-1.uM-1, Kr = 33000 s-1
   in cell
10. bind_PDEcAMP: PDE_cell [cell] + cAMP_cell [cell] <=> PDEcAMP_cell [cell]
   rate = (((Kf * PDE_cell) * cAMP_cell) - (Kr * PDEcAMP_cell))
   with Kf = 1000 s-1.uM-1, Kr = 1300 s-1
   in cell
11. Gs_gtp_hydrolysis: Gsa_gtp_cell [cell] <=> Gsa_gdp_cell [cell]
   rate = (khyd * Gsa_gtp_cell)
   with khyd = 0.8 s-1
   in cell
12. Gs_reassociation: Gsbg_cell [cell] + Gsa_gdp_cell [cell] <=> Gs_cell [cell]
   rate = (k_reassoc * Gsa_gdp_cell * Gsbg_cell)
   with k_reassoc = 1210 uM-1.s-1
   in cell
13. bind_FskAC: AC_cell [cell] + Fsk_cell [cell] <=> FskAC_cell [cell]
   rate = (((Kf * AC_cell) * Fsk_cell) - (Kr * FskAC_cell))
   with Kf = 1000 s-1.uM-1, Kr = 860000 s-1
   in cell
14. bind_AKARp_PP: PP_cell [cell] + AKARp_cell [cell] <=> PP_AKARp_cell [cell]
   rate = (((Kf * PP_cell) * AKARp_cell) - (Kr * PP_AKARp_cell))
   with Kf = 1000 s-1.uM-1, Kr = 7000 s-1
   in cell
15. desens_pka: b1AR_cell [cell] <=> b1AR_p_cell [cell]
   modifiers: PKAC_cell [cell] (raises the rate), L_b1AR_Gs_cell [cell] (raises the rate), L_b1AR_cell [cell] (raises the rate)
   rate = ((kpkap * PKAC_cell * (L_b1AR_Gs_cell + b1AR_cell + L_b1AR_cell)) - (kpkam * b1AR_p_cell))
   with kpkam = 0.0022 s-1, kpkap = 0.0036 uM-1.s-1
   in cell
16. bind_L_b1ARGs: b1AR_Gs_cell [cell] + L_cell [cell] <=> L_b1AR_Gs_cell [cell]
   rate = (((Kf * b1AR_Gs_cell) * L_cell) - (Kd * L_b1AR_Gs_cell))
   with Kf = 1000 s-1.uM-1, Kd = 0.535714 s-1
   in cell
17. bind_L_b1AR: L_cell [cell] + b1AR_cell [cell] <=> L_b1AR_cell [cell]
   rate = (((Kf * L_cell) * b1AR_cell) - (Kr * L_b1AR_cell))
   with Kf = 1000 s-1.uM-1, Kr = 285 s-1
   in cell
18. bind_A2R_PKAC: A2RC_cell [cell] <=> A2R_cell [cell] + PKAC_cell [cell]
   rate = ((Kf * A2RC_cell) - ((Kr * A2R_cell) * PKAC_cell))
   with Kf = 4375 s-1, Kr = 1000 s-1.uM-1
   in cell
19. inhib_PKAC: PKAC_cell [cell] + PKI_cell [cell] <=> PKAC_PKI_cell [cell]
   rate = (((Kf * PKAC_cell) * PKI_cell) - (Kr * PKAC_PKI_cell))
   with Kf = 1000 s-1.uM-1, Kr = 0.2 s-1
   in cell
20. bind_RC_cAMP: RC_cell [cell] <=> ARC_cell [cell]
   modifier: cAMP_cell [cell] (raises the rate)
   rate = ((Kf * RC_cell * cAMP_cell) - (Kr * ARC_cell))
   with Kr = 9140 s-1, Kf = 1000 uM-1.s-1
   in cell
21. cAMP_synthesis_FskAC: ATP_cell [cell] <=> cAMP_cell [cell]
   modifier: FskAC_cell [cell]
   rate = ((Vmax * ATP_cell) / (Km + ATP_cell))
   with Km = 860 uM, Vmax = (kfsk * FskAC_cell) uM.s-1, kfsk = 7.3 s-1
   in cell
22. bind_Gs_AC: Gsa_gtp_cell [cell] + AC_cell [cell] <=> GsAC_cell [cell]
   rate = (((Kf * Gsa_gtp_cell) * AC_cell) - (Kr * GsAC_cell))
   with Kf = 1000 s-1.uM-1, Kr = 400 s-1
   in cell
23. resens_bark: b1AR_S464_cell [cell] <=> L_b1AR_cell [cell]
   rate = (k_barkm * b1AR_S464_cell)
   with k_barkm = 0.0022 s-1
   in cell
24. bind_PKAC_AKAR: AKAR_cell [cell] + PKAC_cell [cell] <=> PKAC_AKAR_cell [cell]
   rate = (((Kf * AKAR_cell) * PKAC_cell) - (Kr * PKAC_AKAR_cell))
   with Kf = 1000 s-1.uM-1, Kr = 21000 s-1
   in cell
25. inhibit_PDE: PDE_cell [cell] + IBMX_cell [cell] <=> PDE_IBMX_cell [cell]
   rate = (((Kf * PDE_cell) * IBMX_cell) - (Kr * PDE_IBMX_cell))
   with Kf = (1000.0 * (t > 1000.0)) s-1.uM-1, Kr = (30000.0 * (t > 1000.0)) s-1
   in cell
26. AKARp_dephosph: PP_AKARp_cell [cell] <=> PP_cell [cell] + AKAR_cell [cell]
   rate = (kcat_PP_AKARp * PP_AKARp_cell)
   with kcat_PP_AKARp = 8.5 s-1
   in cell
27. AKAR_phosph: PKAC_AKAR_cell [cell] <=> AKARp_cell [cell] + PKAC_cell [cell]
   rate = (kpka_akar * PKAC_AKAR_cell)
   with kpka_akar = 54 s-1
   in cell
28. RG_activation: b1AR_Gs_cell [cell] <=> Gsa_gtp_cell [cell] + Gsbg_cell [cell] + b1AR_cell [cell]
   rate = (k_gact * b1AR_Gs_cell)
   with k_gact = 16 s-1
   in cell
29. cAMP_degradation: PDEcAMP_cell [cell] <=> PDE_cell [cell]
   rate = (kpde * PDEcAMP_cell)
   with kpde = 5 s-1
   in cell
30. add_Ligand: (nothing) => L_cell [cell]
   rate = ((t > t_Ladd) * (L_pipette - L_cell) / tauL)
   with t_Ladd = 2160 s, tauL = 1 s, L_pipette = 0 uM
   in cell